Automatic matches of the figure's words to Caenorhabditis elegans gene names (unchecked): yap-1, daf-6, ubl-5
Automatic matches of the figure's words to Homo sapiens gene names (unchecked): YAP1, FANCI, FANCD2
Automatic matches of the figure's words to Mus musculus gene names (unchecked): Yap1, Fanci, Ubl5, Fancd2, fa

Caption: Stress-responsive roles of UBL5/Hub1. (A) In S. cerevisiae, Hub1 is upregulated at the transcriptional level upon heavy metal and oxidative stresses by the yeast-AP1 (YAP1) transcription factor. Overexpressed Hub1 facilitates intron-specific splicing and, as a result, contributes to stress tolerance. (B) As a splicing regulator, UBL5/Hub1 promotes proper splicing of FANCI pre-mRNA. Additionally, this ubiquitin relative interacts with FANCI protein and helps stabilize FANCI homodimer as well as FANCD2-I heterodimer, thereby facilitating the Fanconi anemia (FA) DNA damage repair pathway to resolve interstrand DNA crosslink (ICL). (C) In C. elegans, mitochondrial unfolded protein response (UPRmt) induces upregulation of ubl-5 which is mediated by the transcription factor daf-16. The gene product is then accumulated and functions in the nucleus, though precise molecular function to alleviate the mitochondrial stress is unclear.
Paper: UBL5/Hub1: An Atypical Ubiquitin-Like Protein with a Typical Role as a Stress-Responsive Regulator. Sittinan Chanarat. Int J Mol Sci. 2021 Sep;22(17):9384. PMC8431670, F3
Pathway figure: UBL5/Hub1: An Atypical Ubiquitin-Like Protein with a Typical Role as a Stress-Responsive Regulator
